Network: EGF-EGFR-RAS-JNK signaling pathway
KEGG network element N00542, Homo sapiens
Type: Reference

## Definition
EGF -> EGFR -> GRB2 -> SOS -> RAS -> MEKK1 -> MKK4 -> JNK

## Steps
1) EGF activates EGFR.
2) EGFR activates GRB2.
3) GRB2 activates SOS (SOS1, SOS2).
4) SOS activates RAS (HRAS, KRAS, NRAS).
5) RAS activates MEKK1 (MAP3K1).
6) MEKK1 activates MKK4 (MAP2K4).
7) MKK4 activates JNK (MAPK8, MAPK9, MAPK10).

## Genes
* EGF; epidermal growth factor (GeneID 1950)
* EGFR; epidermal growth factor receptor (GeneID 1956)
* GRB2; growth factor receptor bound protein 2 (GeneID 2885)
* SOS1; SOS Ras/Rac guanine nucleotide exchange factor 1 (GeneID 6654)
* SOS2; SOS Ras/Rho guanine nucleotide exchange factor 2 (GeneID 6655)
* HRAS; HRas proto-oncogene, GTPase (GeneID 3265)
* KRAS; KRAS proto-oncogene, GTPase (GeneID 3845)
* NRAS; NRAS proto-oncogene, GTPase (GeneID 4893)
* MAP3K1; mitogen-activated protein kinase kinase kinase 1 (GeneID 4214)
* MAP2K4; mitogen-activated protein kinase kinase 4 (GeneID 6416)
* MAPK8; mitogen-activated protein kinase 8 (GeneID 5599)
* MAPK9; mitogen-activated protein kinase 9 (GeneID 5601)
* MAPK10; mitogen-activated protein kinase 10 (GeneID 5602)

## Network maps
* MAPK signaling (nt06526)
* Hepatocellular carcinoma (nt06263)
* Hepatitis B virus (HBV) (nt06162)

## Pathways
* MAPK signaling pathway (hsa04010)

## References
* Haddad RI and Shin DM. Recent advances in head and neck cancer. N Engl J Med 359:1143-54 (2008) doi:10.1056/NEJMra0707975
* Reuter CW et al. Targeting the Ras signaling pathway: a rational, mechanism-based treatment for hematologic malignancies? Blood 96:1655-69 (2000)
* Verheij M et al. The role of the stress-activated protein kinase (SAPK/JNK) signaling pathway in radiation-induced apoptosis. Radiother Oncol 47:225-32 (1998) PMID:9681884
* Zhao HF et al. The phosphatidylinositol 3-kinase/Akt and c-Jun N-terminal kinase signaling in cancer: Alliance or contradiction? (Review). Int J Oncol 47:429-36 (2015) doi:10.3892/ijo.2015.3052
